Celsr1
Organism: Mus musculus
Protein name: Cadherin EGF LAG seven-pass G-type receptor 1

Receptors in cell-cell communication lists:
- Chrna9: listed by NicheNet v1; predicted
- Dlg4 (MAGUK scaffold protein DLG4): listed by NicheNet v1; predicted
- Esr1 (Estrogen receptor): listed by NicheNet v1; predicted
- Fzd1 (Frizzled-1): listed by NicheNet v1; predicted
- H2-Ea-ps: listed by NicheNet v1; predicted
- Ryk (Inactive tyrosine-protein kinase RYK): listed by NicheNet v1; predicted